Kinetic measurements of one enzymatic reaction
Mycobacterium tuberculosis: NAD(P)H dehydrogenase (quinone) (EC 1.6.5.2), lpdA (P9WHH7). Source: Characterization of a new member of the flavoprotein disulfide reductase family of enzymes from Mycobacterium tuberculosis (PMID 15456792).
  - forward direction; cofactor FAD; rate law Michaelis-Menten; recombinant; pH 7.5, 25 °C; kcat 3.6 ± 0.1 s^-1, Km(thio-NAD+) 5.4e-06 ± 5e-07 M, kcat/Km(thio-NAD+) 6.7e+05 ± 6e+04 M^-1 s^-1

Reaction: NADH + thio-NAD+ <-> NAD+ + thio-NADH (SABIO-RK)